DPP4 (dipeptidyl-peptidase 4)
Signalling relations curated in SPIKE. Organism: Homo sapiens.

- Upstream: HNF1B regulates (effect not stated) DPP4 by transcription regulation [Gu 2006, PMID 16781669] [Erickson 1999, PMID 9931303]
- Interacts with: CXCL2 [PMID 18275857]; CXCL10 [PMID 18275857]; CXCL12 [PMID 18275857]; CCL11 [PMID 18275857]; CXCL9 [PMID 18275857]; CXCL11 [PMID 18275857]; GPC2 [PMID 18275857]